KCNV2 (Homo sapiens): relations recorded in Comparative Toxicogenomics Database

KCNV2 is affected by Resveratrol [PMID 23557933]; aristolochic acid A [PMID 33212167]; atrazine [PMID 22378314]; benzo[a]pyrene [PMID 27901495]; cypermethrin [PMID 36063984]; tanespimycin [PMID 31370342]; valproic acid [PMID 29154799].